ROPN1L
Organism: Homo sapiens
Identifier: Q96C74
Protein name: Ropporin-1-like protein

Regulation collected from pathway and interaction resources:
1. Signalling regulators without a cited paper, each activates ROPN1L: C2, C4B+2, NOD2 [KEGG]
2. Binding partners, no direction known: FOXO1 [KEGG]; RSPH3 [HuRI, IntAct; PMID 25416956, 31515488, 32296183]; SPA17 [HINT, HuRI, IntAct; PMID 33961781, 32296183]

Intercellular roles and location: ecm, extracellular, intracellular